MNXR164474: indol-3-ylacetaldoxime isomerase

Reaction: (Z)-indol-3-ylacetaldehyde oxime (MNXM1106909) = (E)-(indol-3-yl)acetaldehyde oxime (MNXM1364301)
Mass and charge balanced.
Compounds:
- (Z)-indol-3-ylacetaldehyde oxime (MNXM1106909; chebi:48577), C10H10N2O, charge 0, SMILES O/N=C\CC1=CNC2=CC=CC=C12
- (E)-(indol-3-yl)acetaldehyde oxime (MNXM1364301; chebi:17545), C10H10N2O, charge 0, SMILES O/N=C/CC1=CNC2=C1C=CC=C2

The same reaction in each source database:
- MetaCyc RXN-19840: (E)-(indol-3-yl)acetaldehyde oxime <=> (Z)-indol-3-ylacetaldoxime
- ModelSEED rxn22370 (indol-3-ylacetaldoxime isomerase; RXN-12064.c): 3-Indoleacetaldoxime = (Z)-3-indoleacetaldoxime
